Pathway figure: Endoplasmic reticulum (ER) signaling pathway and the ER–mitochondria pathway triggered by natural compounds
Paper: Natural Products Targeting ER Stress, and the Functional Link to Mitochondria. Stefania Martucciello, et al. Int J Mol Sci. 2020 Mar;21(6):1905. PMC7139827, F1
Possible Homo sapiens genes, matched automatically to the figure's text: ATF6, TRAF2, EIF2A, ATF4
Possible Mus musculus genes, matched automatically to the figure's text: Atf6, Traf2, Eif2a, Atf4

Caption: The endoplasmic reticulum (ER) signaling pathway and the ER–mitochondria pathway triggered by natural compounds.
